Single-Cell Sequencing of ChAT/vAChT-Positive Cortical Cells and Analysis of Their Expressed TranscriptsExpression values were normalized (0–1) for each dataset
Integrative Transcriptomics Reveals Sexually Dimorphic Control of the Cholinergic/Neurokine Interface in Schizophrenia and Bipolar Disorder. Sebastian Lobentanzer, et al. Cell Rep. 2019 Oct 15;29(3):764-777.e5. PMC6899527, F3

Single-Cell Sequencing of ChAT/vAChT-Positive Cortical Cells and Analysis of Their Expressed TranscriptsExpression values were normalized (0–1) for each dataset. The order of genes in each heatmap reflects transcript clustering rather than level differences. Columns represent individual samples from original data (see column names in ); cholinergic genes are denoted in blue and neurokine receptors in orange.(A) Clustered single-cell sequences of the transgenic mouse somatosensory cortex and hippocampus ().(B) Clustered single-cell sequences from the transgenic mouse visual cortex ().(C) Single-nucleus sequencing of adult mouse hippocampus ().(D) Single-cell sequencing of the human developing neocortex ().(E) Permutation analysis of miRNA and TF targeting data of genes expressed in cholinergic cells (via miRNet) identified putative cholinergic/neurokine co-regulators (∗p < 0.05, ∗∗p < 0.001). Implicated TFs are regulated by a subset of miRNAs targeting cholinergic genes, indicating nested regulation (details in ).(F–I) Gp130-family neurokine, cholinergic, and circadian signaling pathways are controlled by primate-specific and evolutionarily conserved miRNAs. Components expressed in cholinergic neurons (F), processes following receptor binding (G) and STAT phosphorylation (H), and components of cholinoceptive neurons (I) are shown. miRNA targeting of individual genes (indicated by colored symbols) yields complex transcriptional interactions. Several miRNAs directly targeting the cholinergic pathway also target TFs controlling this pathway (circles and triangles).

Possible Homo sapiens genes, matched automatically to the figure's text: TF, CHRNA4, NTRK2, RBFOX3, GAD1, VIP, ACHE, CHRM3, CHRM1, CHRNB2, CHAT, CNTFR, LIFR, CHRNA7, SST, LHX6, CHRM2, BCHE, CHRNA5, GFAP, CHRNA3, CHRM4, OLIG1, PRIMA1, NTRK1, NKX2-1, CHRNA6, CHRNB3, COLQ, SLC18A3, CHRM5, CHRNB4, AIF1, GBX1, LHX8, GBX2, ISL1, CHRNA10, CHRNA2, NGFR, SLC5A7, IL6R, IL6ST, LIF, CNTF, JAK1, JAK2, TYK2, CLOCK
Possible Mus musculus genes, matched automatically to the figure's text: Ad, Chrna4, Ntrk2, Rbfox3, Gad1, Vip, Ache, Chrm3, Chrm1, Chrnb2, Chat, Cntfr, Lifr, Chrna7, Sst, Lhx6, Chrm2, Bche, Chrna5, Gfap, Chrna3, Chrm4, Olig1, Prima1, Ntrk1, Nkx2-1, Chrna6, Chrnb3, Colq, Slc18a3, Chrm5, Chrnb4, Aif1, Gbx1, Lhx8, Gbx2, Isl1, Chrna10, Chrna2, Ngfr, Slc5a7, Il6st, Lif, Cntf, Hacu, Jak1, Jak2, Tyk2, Clock, Stat1, Stat3, ao
